Monoglucosyl-(2,3-dihydroxybenzoylserine)3
KEGG compound C22188
Also called: O-3-{O-3-[N-(2,3-Dihydroxybenzoyl)-C-5-deoxy-beta-D-glucosyl-L-seryl]-N-(2,3-dihydroxybenzoyl)-L-seryl}-N-(2,3-dihydroxybenzoyl)-L-serine

## Properties
- Formula: C36H39N3O21
- Exact mass: 849.2076
- Mol weight: 849.70

## Reactions
- Monoglucosyl-enterobactin + H2O <=> Monoglucosyl-(2,3-dihydroxybenzoylserine)3 (R12476, EC 3.1.1.107)

## Cross-references
- PubChem: 405226379
